Organism: Homo sapiens

Subunits:
Interleukin-12 receptor subunit beta-1 (IL12RB1, UniProt P42701). Functions as an interleukin receptor which binds interleukin-12 with low affinity and is involved in IL12 transduction. Associated with IL12RB2 it forms a functional, high affinity receptor for IL12. Associates also with IL23R to form the interleukin-23 receptor which functions in IL23 signal transduction probably through activation of the Jak-Stat signaling cascade.
Interleukin-12 receptor subunit beta-2 (IL12RB2, UniProt Q99665). Receptor for interleukin-12. This subunit is the signaling component coupling to the JAK2/STAT4 pathway. Promotes the proliferation of T-cells as well as NK cells. Induces the promotion of T-cells towards the Th1 phenotype by strongly enhancing IFN-gamma production.

Enzyme or complex: IL12RB1-IL12RB2 complex